Operon: mfd
Species: Escherichia coli K-12 MG1655
Database: RegulonDB 14.5
Location: 1170518-1173964, reverse strand
Promoter sequences: the transcription start is the capital letter

Genes in order:
1. mfd (b1114): transcription-repair coupling factor

Transcription units:
- mfd, from promoter mfdp1 (sigma70), start -64 from mfd, sequence atcgccccagccggggcgattcaatttgctaaaccatgtcgattacggataatgaacagcAttgcttatcagagatatgcc. Weak evidence.
- mfd, from promoter mfdp2 (sigma70), start -28 from mfd, sequence tgtcgattacggataatgaacagcattgcttatcagagatatgcccccatatgttgaggcAtatcctaacgagaatctgac. Weak evidence.
